hsa-miR-4501
Mus musculus, miRTarBase

Content: experimentally tested microRNA to target interactions; genes are those of the organism named

Weak evidence from HITS-CLIP聽, PMID 24038734 (1):
Serpine1
